Regulon: PyrR regulon
Organism: Lactobacillus plantarum WCFS1
Source: RegPrecise 3
Regulator type: RNA regulatory element
Size: 11 genes in 4 operons
Method: comparative genomics reconstruction; positions are relative to the first gene's start codon
Biological process: Pyrimidine metabolism
Effector: PyrR
Regulator family: RF00515
Regulog: PyrR - Lactobacillaceae

Regulated operons:
Operon pyrR
  Element: AAGCACCTTTAACTT... at -141 (score 59)
  pyrR (lp_2704): Uracil phosphoribosyltransferase (EC 2.4.2.9) / Pyrimidine operon regulatory protein PyrR
Operon pyrP
  Element: CAGTTCCTTTAAATT... at -146 (score 59.8)
  pyrP (lp_2371): Xanthine/uracil permease
Operon pyrB-pyrC-carA-carB-pyrD-pyrF-pyrE
  Element: TAAAACCATTTAATT... at -136 (score 42.7)
  pyrB (lp_2703): Aspartate carbamoyltransferase (EC 2.1.3.2)
  pyrC (lp_2702): Dihydroorotase (EC 3.5.2.3)
  carA (lp_2701): Carbamoyl-phosphate synthase small chain (EC 6.3.5.5)
  carB (lp_2700): Carbamoyl-phosphate synthase large chain (EC 6.3.5.5)
  pyrD (lp_2699): Dihydroorotate dehydrogenase, catalytic subunit (EC 1.3.3.1)
  pyrF (lp_2698): Orotidine 5'-phosphate decarboxylase (EC 4.1.1.23)
  pyrE (lp_2697): Orotate phosphoribosyltransferase (EC 2.4.2.10)
Operon pyrR-carA
  Element: CGTCCTTTAATCCGG... at -143 (score 25.4)
  pyrR (lp_1782): Uracil phosphoribosyltransferase (EC 2.4.2.9) / Pyrimidine operon regulatory protein PyrR
  carA (lp_1783): Carbamoyl-phosphate synthase small chain (EC 6.3.5.5)
